Drug group: Atorvastatin
KEGG drug group DG00355

Class:
- Hypolipidemic agent
- DG01946  Hypolipidemic agent
- DG01660  HMG-CoA reductase inhibitor
- Metabolizing enzyme substrate
- DG01633  CYP3A/CYP3A4 substrate
- DG02913  CYP3A4 substrate
- Transporter substrate
- DG01665  ABCB1 substrate
- DG01913  ABCG2 substrate
- DG02856  SLCO1B1 substrate
- DG02932  SLCO1B3 substrate

Members:
- D07474  Atorvastatin (INN)
- D00887  Atorvastatin calcium anhydorous
- D02258  Atorvastatin calcium (USP); Atorvastatin calcium hydrate (JP19)  <JP/US>
- D11095  Atorvastatin calcium propylene glycol solvate  <US>

Comment:
- ATC code: C10AA05
